Reaction: 3 S-adenosyl-L-homocysteine (MNXM1102167) + 3 H(+) (MNXM1) + 3 glutathione (MNXM490899) + 3 Thioredoxin disulfide (MNXM729077) + trimethylarsine (MNXM88044) = 3 S-adenosyl-L-methionine (MNXM1363767) + 3 Thioredoxin (MNXM741334) + arsenic triglutathione (MNXM819597)
Mass and charge balanced.
Compounds:
- S-adenosyl-L-homocysteine (MNXM1102167; chebi:57856), C14H20N6O5S, charge 0, SMILES NC1=NC=NC2=C1N=CN2[C@@H]1O[C@H](CSCC[C@H]([NH3+])C(=O)[O-])[C@@H](O)[C@H]1O
- H(+) (MNXM1; mnx:PROTON), H, charge 1, SMILES [H+]
- glutathione (MNXM490899; chebi:57925), C10H16N3O6S, charge -1, SMILES [NH3+][C@@H](CCC(=O)N[C@@H](CS)C(=O)NCC(=O)[O-])C(=O)[O-]
- Thioredoxin disulfide (MNXM729077; keggC:C00343), C10H12N4O4S2*4, charge 0, SMILES [*]N[C@H]1CSSC[C@@H](C([*])=O)NC(=O)[C@H]([*])NC(=O)[C@H]([*])NC1=O
- trimethylarsine (MNXM88044; chebi:27130), C3H9As, charge 0, SMILES C[As](C)C
- S-adenosyl-L-methionine (MNXM1363767; chebi:59789), C15H23N6O5S, charge 1, SMILES C[S+](CC[C@H]([NH3+])C(=O)[O-])C[C@H]1O[C@@H](N2C=NC3=C2N=CN=C3N)[C@H](O)[C@@H]1O
- Thioredoxin (MNXM741334; keggC:C00342), C10H14N4O4S2*4, charge 0, SMILES [*]N[C@@H](CS)C(=O)N[C@@H]([*])C(=O)N[C@@H]([*])C(=O)N[C@@H](CS)C([*])=O
- arsenic triglutathione (MNXM819597; chebi:183640), C30H45AsN9O18S3, charge -3, SMILES [NH3+][C@@H](CCC(=O)N[C@@H](CS[As](SC[C@H](NC(=O)CC[C@H]([NH3+])C(=O)[O-])C(=O)NCC(=O)[O-])SC[C@H](NC(=O)CC[C@H]([NH3+])C(=O)[O-])C(=O)NCC(=O)[O-])C(=O)NCC(=O)[O-])C(=O)[O-]

The same reaction in each source database:
- KEGG: 3 S-Adenosyl-L-methionine + Arsenic triglutathione + 3 Thioredoxin <=> 3 S-Adenosyl-L-homocysteine + Trimethylarsane + 3 Glutathione + 3 Thioredoxin disulfide

Names: S-adenosyl-L-methionine:arsenous acid As-methyltransferase; arsenite methyltransferase
EC numbers: 2.1.1.137 (arsenite methyltransferase)
Source identifiers: KEGG R12919
MetaNetX MNXR199078
